Increase, Sulfonylurea receptor binding
Key event 1525, AOP-Wiki

Level of organisation: Molecular
Downstream events: Increase, Cell membrane depolarization

Part of:
- Sulfonylureareceptor binding leading to mortality (AOP 361, as molecular initiating event)